Candidate Homo sapiens genes, from OCR of the figure and alias matching: SLC2A1, PRKCA, PRKCE, PRKCG, PRKCH, PRKCQ, PRKCB, PRKCD, PRKCI, PRKCZ, PRKD3, TBK1, TGFB1, TGFB2, TGFB3, VEGFD, VEGFB, PGF, VEGFA, VEGFC

Caption: PKC pathway. Glyceraldehyde 3-phosphate is converted to phosphatidic acid, resulting in the accumulation of DAG, which activates PKC. On the other hand, the polyol pathway can activate the PKC pathway by increasing the production of NADH. Glut, glucose transporter; DAG, diacylglycerol; NAD(H), nicotinamide adenine dinucleotide; PKC, protein kinase C; TCA cycle, tricarboxylic acid cycle; TGF-β, transforming growth factor-β; VEGF, vascular endothelial growth factor.
Paper: Collateral Glucose-Utlizing Pathwaya in Diabetic Polyneuropathy. Hiroki Mizukami, et al. Int J Mol Sci. 2021 Jan;22(1):94. PMC7796340, F3
Pathway figure: PKC pathway
